Expression patterns of genes of the PPAR signaling pathway in the intestinal tissue
Saccharomyces cerevisiae boulardii Reduces the Deoxynivalenol-Induced Alteration of the Intestinal Transcriptome. Imourana Alassane-Kpembi, et al. Toxins (Basel). 2018 May;10(5):199. PMC5983255, Figure 7

Expression patterns of genes of the PPAR signaling pathway in the intestinal tissue. (A) Intestinal tissue exposed to 10 μM DON; (B) Intestinal tissue exposed to S. cerevisiae boulardii and 10 μM DON. Red nodes represent up-regulated genes, and green nodes represent down-regulated genes identified in our differential expression analysis. Darker node colors indicate more extreme (high or low) up- or down-regulation of the respective gene. White nodes represent genes involved in the signaling pathway that were not identified in the microarray analysis. The red circles indicate genes showing different expression pattern in both conditions.
